cinnamoyl-CoA biosynthesis (MetaCyc pathway; reactions matched in BKMS-react)

1. L-phenylalanine = trans-cinnamate + NH3
   enzyme: aspartate ammonia-lyase (EC 4.3.1.1) [Escherichia coli K-12 aspA; Bacillus subtilis subsp. subtilis str. 168 ansB]; tyrosine ammonia-lyase (EC 4.3.1.23); phenylalanine ammonia-lyase (EC 4.3.1.24) [Arabidopsis thaliana PAL1, PAL2, PAL3, PAL4]; phenylalanine/tyrosine ammonia-lyase (EC 4.3.1.25); L-tryptophan ammonia lyase (EC 4.3.1.31)
   note: natural substrates
   ids: KEGG R00697; MetaCyc PHENYLALANINE-AMMONIA-LYASE-RXN; SABIO-RK 1076; BRENDA BR3427
2. ATP + cinnamate + CoA = AMP + diphosphate + cinnamoyl-CoA
   enzyme:  (EC 6.2.1); 4-coumarate-CoA ligase (EC 6.2.1.12) [Arabidopsis thaliana 4CL1, 4CL2, 4CL3, 4CL4, 4CLL1, 4CLL2, 4CLL3, 4CLL6, 4CLL8]; medium-chain acyl-CoA ligase (EC 6.2.1.2) [Homo sapiens ACSM2A, ACSM2B, ACSF2, ACSL3, ACSL6, ACSM1, ACSM3, ACSM4, ACSM5, ACSM6; Mus musculus Acsf2, Acsl3, Acsl6, Acsm1, Acsm2, Acsm3, Acsm4, Acsm5; Arabidopsis thaliana AAE11, AAE7]; phenylacetate-CoA ligase (EC 6.2.1.30) [Escherichia coli K-12 paaK]
   note: natural substrates
   ids: KEGG R02255; MetaCyc RXN-2001; SABIO-RK 12839,2225; BRENDA BS34
Gene names in square brackets are Swiss-Prot proteins with that EC number.